Frizzled receptor expression on patients’ survival with gastrointestinal cancers: A systematic review with meta-analysis
Role of Frizzled receptor expression on patients’ survival with gastrointestinal cancers: A systematic review with meta-analysis. Nasim Hafezi, et al. Caspian J Intern Med. 2022 Winter;13(1):1-9. PMC8797823, F5

A. In canonical pathway, binding of a Wnt ligand to a frizzled receptor triggers a signaling cascade contributes to beta-catenin translocation to the nucleus. Beta-catenin binds to the T-cell factor/lymphoid enhancer factors (TCF/LEFs) transcription factors mediating the upregulation of Wnt target genes. In the absence of Wnt ligands, cytoplasmic beta-catenin molecules bind to a destruction complex which phosphorylates and targets β-catenin for proteasomal degradation. B. In non-canonical Wnt/planar cell polarity (PCP) pathway, the binding of Wnt ligands to frizzled receptors activates Rho and Rac small GTPases leading to the cytoskeletal changes and gene transcription. In Wnt/Ca2+ pathway, PLC (phospholipase C) activation leading to the release of intracellular Ca++, then activates Ca++ dependent signaling pathways like CaN (calcineurin) /NFAT (nuclear factor of activated T cells) (Figure was constructed using Biorender (https://biorender.com))

Possible Homo sapiens genes, matched automatically to the figure's text: CSK, APC, RAC1, RHO
Possible Mus musculus genes, matched automatically to the figure's text: Csk, Apc, di, Wmp, pcp, Rac1, Rho
